Gabarap: innate immunity interactions
Curated in InnateDB. Organism: Mus musculus.

- Complex of 291 interactors (physical association; G3bp1 rna, Mug1 rna, Sepsecs rna, Kif24 rna, Rtn3 rna, Tmem210 rna, Bpifb5 rna, Bcas1 rna, Mamld1 rna, 4933411K16Rik rna, Mfge8 rna, Tead3 rna, Cope rna, P4htm rna, Dnttip1 rna, Rab11fip2 rna, Dnajc10 rna, Src rna, Fbxo28 rna, Fstl4 rna, Mrpl15 rna, Zc3h10 rna, Mob3b rna, Mt4 rna, Bdkrb1 rna, Hmox1 rna, 6030452D12Rik rna, Ubr3 rna, Ikbke rna, Ctnna1 rna, Dcaf7 rna, Kndc1 rna, Camk1g rna, Dcaf5 rna, Hira rna, Ranbp2 rna, Kpnb1 rna, Mink1 rna, BC025446 rna, 1700019G17Rik rna, Ddx17 rna, Taar9 rna, Pgf rna, Mapk8ip2 rna, Rps2 rna, Slc25a4 rna, Chid1 rna, Slc25a1 rna, Pycrl rna, Tmprss3 rna, Gm6460 rna, Draxin rna, Tnxb rna, Fus rna, Rangap1 rna, Stk17b rna, Gtpbp6 rna, Fgfr4 rna, Miox rna, 2310061C15Rik rna, Tnrc6c rna, Nlrc5 rna, Epn1 rna, Dlst rna, Neu1 rna, Asb13 rna, Rere rna, Luc7l2 rna, Srsf1 rna, Ccnc rna, Ebf4 rna, Chd4 rna, Mknk2 rna, Hadh rna, Scarf2 rna, 2310036O22Rik rna, Acsf2 rna, Cxcr4 rna, Ddi2 rna, Mtch2 rna, Zfp692 rna, Ifngr2 rna, March6 rna, Rundc3a rna, Snhg3 rna, Kpna2 rna, Sox15 rna, BC005537 rna, Hdac10 rna, Pcsk7 rna, Npm3 rna, Pfkl rna, Gabarap rna, Serpina10 rna, Ddx51 rna, Sdk2 rna, Csnk1g2 rna, Pi4ka rna, Rnf115 rna, Sumo3 rna, Gnpat rna, Masp2 rna, Tbrg4 rna, Vamp2 rna, Sdf2l1 rna, Alg9 rna, Cth rna, Parvg rna, Tssk5 rna, Sh3rf1 rna, Zranb2 rna, Sec24c rna, Recql5 rna, Psmd6 rna, Parl rna, Rsl24d1 rna, Rnf5 rna, Mdn1 rna, Rab4b rna, Rexo1 rna, Thumpd3 rna, Atp13a2 rna, Pou2af1 rna, Timm23 rna, Chd3 rna, Tmbim6 rna, Ifrd2 rna, Srsf5 rna, Gnas rna, Smg5 rna, Hnrnpab rna, Mal rna, Pex19 rna, Srpr rna, Rnf4 rna, Olfr1163 rna, Traf2 rna, Bap1 rna, Aspa rna, Shisa5 rna, Acaca rna, Ddx50 rna, Olfr684 rna, Rbx1 rna, Coq6 rna, Dtnb rna, Eif4g1 rna, Morc2a rna, Opn5 rna, Anapc2 rna, Lrrc33 rna, Rabggtb rna, Pdia6 rna, Tcf3 rna, Glt8d1 rna, Wdr61 rna, Inhbb rna, Adnp2 rna, Ilf3 rna, Ubp1 rna, Ranbp3 rna, R3hdm1 rna, Mcm7 rna, Xrn2 rna, Hiat1 rna, Mcm4 rna, Pa2g4 rna, P2rx4 rna, Dand5 rna, Slc29a1 rna, Elovl1 rna, Ccna2 rna, Rbm38 rna, Dtymk rna, Appbp2 rna, ORF61 rna, Mef2d rna, Mkrn1 rna, Tkt rna, Ddx49 rna, Dgkz rna, Amy1 rna, Nat10 rna, Ankzf1 rna, Cabin1 rna, Ptp4a2 rna, Lactb2 rna, Pml rna, Imp3 rna, Polr2d rna, Bst2 rna, Emd rna, 2010204K13Rik rna, D4Wsu53e rna, Lrrc71 rna, Rcl1 rna, Arhgap23 rna, Ahcy rna, Bhlhe40 rna, Cyb5r1 rna, Bag3 rna, Ivns1abp rna, Lphn1 rna, Ak2 rna, Spcs3 rna, Tug1 rna, Nedd8 rna, B4galt1 rna, Pitpnm2 rna, 2410001C21Rik rna, Actc1 rna, Rasal1 rna, Rnf123 rna, TDPOZ1 rna, 1300001I01Rik rna, Xrcc6bp1 rna, Rer1 rna, Cyb5b rna, Pcnp rna, Stmn1 rna, Nup62 rna, Gna11 rna, Ncapd2 rna, Dpp7 rna, Vipas39 rna, Arfgap1 rna, Cd72 rna, Mll2 rna, Klhdc2 rna, Mll3 rna, Rmnd1 rna, 2810008D09Rik rna, Wdr77 rna, Slc35c2 rna, Tlk2 rna, Pdcd6 rna, Irf3 rna, Rgl2 rna, Rrnad1 rna, Clk1 rna, BC005624 rna, Zcchc17 rna, Fermt3 rna, Dync1li1 rna, Ing4 rna, Ace rna, Mettl22 rna, Tef rna, Dnaja3 rna, Pafah1b3 rna, Pdcd11 rna, Atp2a1 rna, Sall1 rna, Ctsa rna, Atg4d rna, Rbm6 rna, Slc25a12 rna, Psmb7 rna, Dctn2 rna, Ino80 rna, Chtop rna, Fbxl3 rna, Bmi1 rna, Csnk1d rna, Arl1 rna, Clcn4-2 rna, Tuba3a rna, Oxct1 rna, Trim25 rna, Tbc1d23 rna, Pnp rna, Mbtd1 rna, Trim11 rna, Akt3 rna, Kif1c rna, Prpsap1 rna, Smap2 rna, Larp1 rna, Olfr456 rna, Supt4h1 rna, Spata2 rna, Uhrf1bp1l rna, Sae1 rna). rna immunoprecipitation, B cell, spleen, PMID 23553835
- Slc34a1 interacts with Gabarap (physical association). pull down, epithelial cell, embryonic kidney cell line, PMID 19225049; anti tag coimmunoprecipitation, epithelial cell, embryonic kidney cell line, PMID 19225049